Reaction: Bilirubin-glucuronoside + ATP + H2O <-> ADP + Phosphate + Bilirubin-glucuronoside (SABIO-RK)

Homo sapiens: enzyme, ABCC2 (Q92887). Source: Transport of monoglucuronosyl and bisglucuronosyl bilirubin by recombinant human and rat multidrug resistance protein 2 (PMID 10421658).
  - ATP + H2O + Bilirubin-glucuronoside => Bilirubin-glucuronoside + ADP + Phosphate; tissue liver; inhibited by Cyclosporin A; rate law Competitive inhibition; recombinant; pH 7.4, 37 °C; Ki(Cyclosporin A) 2.1e-05 M, concentration(Bilirubin-glucuronoside) 1e-07 to 2e-06 M, concentration(Cyclosporin A) 1e-05 to 1.5e-05 M, concentration(ATP) 0.004 M
  - H2O + ATP + Bilirubin-glucuronoside => ADP + Phosphate + Bilirubin-glucuronoside; tissue liver; inhibited by 17beta-Estradiol 17-(beta-D-glucuronide)
Homo sapiens:
  - H2O + Bilirubin-glucuronoside + ATP => Bilirubin-glucuronoside + ADP + Phosphate; rate law Michaelis-Menten; recombinant; pH 7.4, 37 °C; concentration(Bilirubin-glucuronoside) 1e-07 to 2e-06 M, Km(Bilirubin-glucuronoside) 7e-07 ± 2e-07 M, Vmax/Km(Bilirubin-glucuronoside) 0.00715 ± 0.0003833 l g^-1 s^-1, concentration(ATP) 0.004 M, Vmax 5.35e-09 ± 1.283e-09 mol s^-1 g^-1
Rattus norvegicus: enzyme, Abcc2 (Q63120). Source: Transport of monoglucuronosyl and bisglucuronosyl bilirubin by recombinant human and rat multidrug resistance protein 2 (PMID 10421658).
  - ATP + H2O + Bilirubin-glucuronoside => ADP + Phosphate + Bilirubin-glucuronoside; tissue liver; rate law Michaelis-Menten; recombinant; pH 7.4, 37 °C; concentration(ATP) 0.004 M, Vmax/Km(Bilirubin-glucuronoside) 0.00355 ± 0.0008667 l g^-1 s^-1, concentration(Bilirubin-glucuronoside) 1e-07 to 2e-06 M, Km(Bilirubin-glucuronoside) 8e-07 ± 2e-07 M, Vmax 2.533e-09 ± 3.333e-10 mol s^-1 g^-1
  - Bilirubin-glucuronoside + ATP + H2O => Bilirubin-glucuronoside + Phosphate + ADP; tissue liver; inhibited by Leukotriene C4; concentration(Bilirubin-glucuronoside) 5e-07 M, concentration(Leukotriene C4) 1e-07 to 2e-05 M, IC50(Leukotriene C4) 1.7e-05 M, concentration(ATP) 0.004 M
  - Bilirubin-glucuronoside + H2O + ATP => ADP + Bilirubin-glucuronoside + Phosphate; tissue liver; inhibited by 17beta-Estradiol 17-(beta-D-glucuronide); concentration(Bilirubin-glucuronoside) 5e-07 M, IC50(Estradiol-17beta-glucuronide) 0.00016 M, concentration(ATP) 0.004 M, concentration(Estradiol-17beta-glucuronide) 1e-06 to 0.001 M
Rattus norvegicus:
  - ATP + Bilirubin-glucuronoside + H2O => Phosphate + Bilirubin-glucuronoside + ADP; rate law Competitive inhibition; recombinant; pH 7.4, 37 °C; concentration(ATP) 0.004 M, concentration(Bilirubin-glucuronoside) 1e-07 to 2e-06 M, concentration(Cyclosporin A) 1e-05 to 1.5e-05 M, Ki(Cyclosporin A) 1e-05 M